Organism: Actinobacillus pleuropneumoniae serotype 3 (strain JL03)

Sub-pathway: L-isoleucine from 2-oxobutanoate
Step 2 of 4: Ketol-acid reductoisomerase (NADP(+)), gene ilvC (APJL_1897), UniProt B0BTD3, EC 1.1.1.86
  (2R)-2,3-dihydroxy-3-methylbutanoate + NADP(+) = (2S)-2-acetolactate + NADPH + H(+) [RHEA:22068]
  (2R,3R)-2,3-dihydroxy-3-methylpentanoate + NADP(+) = (S)-2-ethyl-2-hydroxy-3-oxobutanoate + NADPH + H(+) [RHEA:13493]
  Cofactors: Mg(2+)
  Evidence for the pathway: by sequence model
Step 3 of 4: Dihydroxy-acid dehydratase, gene ilvD (APJL_0097), UniProt B0BS03, EC 4.2.1.9
  (2R)-2,3-dihydroxy-3-methylbutanoate => 3-methyl-2-oxobutanoate + H2O [RHEA:24809]
  (2R,3R)-2,3-dihydroxy-3-methylpentanoate => (S)-3-methyl-2-oxopentanoate + H2O [RHEA:27694]
  Cofactors: [2Fe-2S] cluster, Mg(2+)
  Function: Functions in the biosynthesis of branched-chain amino acids. Catalyzes the dehydration of (2R,3R)-2,3-dihydroxy-3-methylpentanoate (2,3-dihydroxy-3-methylvalerate) into 2-oxo-3-methylpentanoate (2-oxo-3-methylvalerate) and of (2R)-2,3-dihydroxy-3-methylbutanoate (2,3-dihydroxyisovalerate) into 2-oxo-3-methylbutanoate (2-oxoisovalerate), the penultimate precursor to L-isoleucine and L-valine, respectively.
  Evidence for the pathway: by sequence model

Pathway: L-isoleucine biosynthesis (amino-acid biosynthesis) in Actinobacillus pleuropneumoniae serotype 3 (strain JL03).
